Diamond-Blackfan anemia
KEGG disease H00237
Category: Ribosomopathy

Diamond-Blackfan anemia (DBA) is a genetically and clinically heterogeneous congenital erythroid aplasia that develops within the first year of life. Faulty ribosome biogenesis is hypothesized to be the underlying defect, leading to erythroid failure due to accelerated apoptosis in affected erythroid progenitors/precursors.

[Genes]
(DBA1) RPS19 (ribosomal protein S19)
(DBA3) RPS24 (ribosomal protein S24)
(DBA4) RPS17 (ribosomal protein S17)
(DBA5) RPL35A (ribosomal protein L35a)
(DBA6) RPL5 (ribosomal protein L5)
(DBA7) RPL11 (ribosomal protein L11)
(DBA8) RPS7 (ribosomal protein S7)
(DBA9) RPS10 (ribosomal protein S10)
(DBA10) RPS26 (ribosomal protein S26)
(DBA11) RPL26 (ribosomal protein L26)
(DBA12) RPL15 (ribosomal protein L15)
(DBA13) RPS29 (ribosomal protein S29)
(DBA14) TSR2 (TSR2 ribosome maturation factor)
(DBA15) RPS28 (ribosomal protein S28)
(DBA16) RPL27 (ribosomal protein L27)
(DBA17) RPS27 (ribosomal protein S27)
(DBA18) RPL18 (ribosomal protein L18)
(DBA19) RPL35 (ribosomal protein L35)
(DBA20) RPS15A (ribosomal protein S15a)
(DBA21) HEATR3 (HEAT repeat containing 3)
(DBA22) RPL17 (ribosomal protein L17)

[Pathways]
Ribosome (hsa03010)

[Drugs]
Triamcinolone acetonide
Dexamethasone
Hydrocortisone sodium succinate
Prednisolone sodium phosphate
Prednisone
Methylprednisolone sodium succinate
Methylprednisolone acetate

[Classification]
Human diseases in ICD-11 classification > 03 Diseases of the blood or blood-forming organs > Anaemias or other erythrocyte disorders > Pure red cell aplasia > 3A60  Congenital pure red cell aplasia

[Cross-references]
ICD-11: 3A60.1
MeSH: D029503
OMIM: 105650 610629 612527 612528 612561 612562 612563 613308 613309 614900 615550 615909 300946 606164 617408 617409 618310 618312 618313 620072 621262

[References]
Vlachos A et al. Diagnosing and treating Diamond Blackfan anaemia: results of an international clinical consensus conference. Br J Haematol 142:859-76 (2008) doi:10.1111/j.1365-2141.2008.07269.x
Flygare J and Karlsson S. Diamond-Blackfan anemia: erythropoiesis lost in translation. Blood 109:3152-4 (2007) doi:10.1182/blood-2006-09-001222
Gazda HT and Sieff CA. Recent insights into the pathogenesis of Diamond-Blackfan anaemia. Br J Haematol 135:149-57 (2006) doi:10.1111/j.1365-2141.2006.06268.x
Draptchinskaia N et al. The gene encoding ribosomal protein S19 is mutated in Diamond-Blackfan anaemia. Nat Genet 21:169-75 (1999) PMID:9988267 [DBA1]
Gazda HT et al. Ribosomal protein S24 gene is mutated in Diamond-Blackfan anemia. Am J Hum Genet 79:1110-8 (2006) PMID:17186470 [DBA3]
Cmejla R et al. Ribosomal protein S17 gene (RPS17) is mutated in Diamond-Blackfan anemia. Hum Mutat 28:1178-82 (2007) PMID:17647292 [DBA4]
Farrar JE et al. Abnormalities of the large ribosomal subunit protein, Rpl35a, in Diamond-Blackfan anemia. Blood 112:1582-92 (2008) PMID:18535205 [DBA5]
Gazda HT et al. Ribosomal protein L5 and L11 mutations are associated with cleft palate and abnormal thumbs in Diamond-Blackfan anemia patients. Am J Hum Genet 83:769-80 (2008) PMID:19061985 [DBA6 DBA7 DBA8]
Doherty L et al. Ribosomal protein genes RPS10 and RPS26 are commonly mutated in Diamond-Blackfan anemia. Am J Hum Genet 86:222-8 (2010) PMID:20116044 [DBA9 DBA10]
Gazda HT et al. Frameshift mutation in p53 regulator RPL26 is associated with multiple physical abnormalities and a specific pre-ribosomal RNA processing defect in diamond-blackfan anemia. Hum Mutat 33:1037-44 (2012) PMID:22431104 [DBA11]
Landowski M et al. Novel deletion of RPL15 identified by array-comparative genomic hybridization in Diamond-Blackfan anemia. Hum Genet 132:1265-74 (2013) PMID:23812780 [DBA12]
Mirabello L et al. Whole-exome sequencing and functional studies identify RPS29 as a novel gene mutated in multicase Diamond-Blackfan anemia families. Blood 124:24-32 (2014) PMID:24829207 [DBA13]
Gripp KW et al. Diamond-Blackfan anemia with mandibulofacial dystostosis is heterogeneous, including the novel DBA genes TSR2 and RPS28. Am J Med Genet A 164A:2240-9 (2014) PMID:24942156 [DBA14 DBA15]
Wang R et al. Loss of function mutations in RPL27 and RPS27 identified by whole-exome sequencing in Diamond-Blackfan anaemia. Br J Haematol 168:854-64 (2015) PMID:25424902 [DBA16 DBA17]
Mirabello L et al. Novel and known ribosomal causes of Diamond-Blackfan anaemia identified through comprehensive genomic characterisation. J Med Genet 54:417-425 (2017) PMID:28280134 [DBA18 DBA19]
Ikeda F et al. Exome sequencing identified RPS15A as a novel causative gene for Diamond-Blackfan anemia. Haematologica 102:e93-e96 (2017) PMID:27909223 [DBA20]
O'Donohue MF et al. HEATR3 variants impair nuclear import of uL18 (RPL5) and drive Diamond-Blackfan anemia. Blood 139:3111-3126 (2022) PMID:35213692 [DBA21]
Fellmann F et al. An atypical form of 60S ribosomal subunit in Diamond-Blackfan anemia linked to RPL17 variants. JCI Insight 9:172475 (2024) PMID:39088281 [DBA22]
